Kinase: RIPK3 (receptor interacting serine/threonine kinase 3)
Organism: Homo sapiens
Source: PhosphoSitePlus kinase-substrate dataset
Notation: residue and position, then seven residues on each side, with modifiable residues in lower case

Substrates (5):
- DAXX (death domain associated protein): S668 KKICtLPsPPsPLAs (in vivo)
- RIPK3 (receptor interacting serine/threonine kinase 3): S227 VELPtEPsLVYEAVC in Pkinase (in vivo and in vitro); T182 GSGEPGGtLGYLAPE in Pkinase (in vitro); T224 GREVELPtEPsLVYE in Pkinase (in vivo)
- MLKL (mixed lineage kinase domain like pseudokinase): T357 FELRkTQtsMSLGTt in PK_Tyr_Ser-Thr (in vivo and in vitro); S358 ELRkTQtsMSLGTtR in PK_Tyr_Ser-Thr (in vivo and in vitro)
- TRIM28 (tripartite motif containing 28): S473 sGVkRsRsGEGEVsG (in vivo)
- DLD (dihydrolipoamide dehydrogenase): T135 STAVkALtGGIAHLF in Pyr_redox_2 (in vitro)
